GJB1
Organism: Homo sapiens
Protein name: Gap junction beta-1 protein

Receptors in cell-cell communication lists:
GJB1 (Gap junction beta-1 protein): listed by NeuronChatDB; Gap junction protein